Sdhaf1 (MGI:MGI:1915582)
GO-CAM causal activity model. Organism: Mus musculus.

Annotated activities:
- Sdhaf1 has no recorded molecular function [no data found: GO_REF:0000015]
Other statements:
- Sdhaf1 (located in mitochondrion) [high throughput direct assay: PMID 18614015]